Organism: Homo sapiens
Category: Metabolite Pathway / Drug Action

## Reactions and transport
1. Transport: 3 Sodium [Extracellular Space] + Calcium [Cytosol] => Calcium [Extracellular Space] + 3 Sodium [Cytosol]; transporter: Sodium/calcium exchanger 1 (SLC8A1)
2. Transport: Potassium [Cytosol] => Potassium [Extracellular Space]; transporter: Potassium channel subfamily K member 1 (KCNK1), ATP-sensitive inward rectifier potassium channel (IKATP) (KCNJ8, ABCC8, KCNJ11, ABCC9), Voltage-gated rapid delayed rectifying potassium channel (IKr) (KCNE2, KCNH2, ALG10B), Inward rectifier potassium channel (IK1) (KCNJ2, KCNJ4), Voltage-gated slow delayed rectifying potassium channel (IK5) (KCNQ1, KCNE1), Voltage-gated ultra rapid delayed rectifying potassium channel (DLG1, KCNA5), Voltage-gated rapidly activating transient outward delayed rectifying potassium channel (IKto) (KCNIP2, KCND3), Acetylcholine-activated potassium channel (IKACh) (KCNJ5, KCNJ3)
3. Transport: Sodium [Extracellular Space] + Potassium [Cytosol] => Sodium [Cytosol] + Potassium [Extracellular Space]; transporter: Potassium/sodium hyperpolarization-activated cyclic nucleotide-gated channel 4 (HCN4)
4. Transport: 3 Sodium [Cytosol] + 2 Potassium [Extracellular Space] => 3 Sodium [Extracellular Space] + 2 Potassium [Cytosol]; transporter: Sodium/potassium ATPase (ATP1B2, ATP1A1, ATP1B1, FXYD2, ATP1A4, ATP1A2, ATP1B3, ATP1A3)
5. Transport: Sodium [Extracellular Space] => Sodium [Cytosol]; transporter: Voltage-gated sodium channel (INa) (SCN5A, SNTB1, SNTB2, SNTA1)
6. Adenosine triphosphate [Cardiomyocyte, Cytosol] + Water [Cardiomyocyte, Cytosol] + Calcium [Cardiomyocyte, Cytosol] => Adenosine diphosphate [Cardiomyocyte, Cytosol] + Phosphate [Cardiomyocyte, Cytosol] + Calcium [Cardiomyocyte, sarcoplasmic reticulum]; catalysed by Sarcoplasmic/endoplasmic reticulum calcium ATPase 2 (ATP2A2) in sarcoplasmic reticulum; EC 3.6.3.8
7. Transport: Calcium [Extracellular Space] => Calcium [Cytosol]; transporter: Voltage-gated T-type calcium channel (ICaT) (CACNA1G, CACNA1H), Voltage-depenent L-type calcium channel (CACNA2D2, CACNB1, CACNA1C)
8. Transport: Calcium [Cytosol] => Calcium [sarcoplasmic reticulum]; transporter: Ryanodine receptor 2 (RYR2)
9. Troponin + Calcium => Calcium_Troponin; in Cytoplasm
10. Fosphenytoin => Phenytoin

## Regulation
Activation (+): cAMP-dependent protein kinase catalytic subunit alpha (PRKACA) [Cytosol]; cAMP-dependent protein kinase type I-alpha regulatory subunit (PRKAR1A) [Cytosol]; G-protein signalling cascade; Beta-1 adrenergic receptor (ADRB1) [Cell Membrane]
Activation (+): cAMP-dependent protein kinase catalytic subunit alpha (PRKACA) [Cytosol]; cAMP-dependent protein kinase catalytic subunit alpha activates Voltage-depenent L-type calcium channel; Voltage-depenent L-type calcium channel (CACNA2D2, CACNA1C, CACNB1) [Cell Membrane]
Activation (+): cAMP-dependent protein kinase catalytic subunit alpha (PRKACA) [Cytosol]; cAMP-dependent protein kinase catalytic subunit alpha activates Ryanodine receptor 2; Ryanodine receptor 2 (RYR2) [sarcoplasmic reticulum]
Activation (+): Calcium [Cytosol]; Calcium activates Ryanodine receptor 2; Ryanodine receptor 2 (RYR2) [sarcoplasmic reticulum]
Activation (+): G-protein signalling cascade; Muscarinic acetylcholine receptor M2 (CHRM2) [Cell Membrane]; Acetylcholine-activated potassium channel (IKACh) (KCNJ5, KCNJ3)
Inhibition (-): Cardiac phospholamban inhibits Sarcoplasmic/endoplasmic reticulum calcium ATPase 2; Sarcoplasmic/endoplasmic reticulum calcium ATPase 2 (ATP2A2); Cardiac phospholamban (PLN) [sarcoplasmic reticulum]
Inhibition (-): Phenytoin inhibition of Voltage-gated sodium channel; Phenytoin; Voltage-gated sodium channel (INa) (SNTA1, SNTB2, SCN5A, SNTB1) [Cell Membrane]
[Calcium:Troponin] activates (+) Tropomyosin (TPM1, TPM2)

## Linked pathways
G-protein signalling cascade; Cardiac phospholamban inhibits Sarcoplasmic/endoplasmic reticulum calcium ATPase 2; cAMP-dependent protein kinase catalytic subunit alpha activates Voltage-depenent L-type calcium channel; cAMP-dependent protein kinase catalytic subunit alpha activates Ryanodine receptor 2; Calcium activates Ryanodine receptor 2; Phenytoin inhibition of Voltage-gated sodium channel; Muscle Contraction via Tropomyosin

## Proteins
Ryanodine receptor 2 (RYR2, Q92736); Sodium channel protein type 5 subunit alpha (SCN5A, Q14524); Troponin; Inward rectifier potassium channel 2 (KCNJ2, P63252); Voltage-dependent L-type calcium channel subunit alpha-1C (CACNA1C, Q13936); Potassium voltage-gated channel subfamily H member 2 (KCNH2, Q12809); Potassium voltage-gated channel subfamily KQT member 1 (KCNQ1, P51787); Voltage-dependent calcium channel subunit alpha-2/delta-2 (CACNA2D2, Q9NY47); Voltage-dependent T-type calcium channel subunit alpha-1G (CACNA1G, O43497); Voltage-dependent T-type calcium channel subunit alpha-1H (CACNA1H, O95180); Voltage-dependent L-type calcium channel subunit beta-1 (CACNB1, Q02641); Beta-1 adrenergic receptor (ADRB1, P08588); cAMP-dependent protein kinase type I-alpha regulatory subunit (PRKAR1A, P10644); Potassium voltage-gated channel subfamily E member 1 (KCNE1, P15382); Kv channel-interacting protein 2 (KCNIP2, Q9NS61); Potassium voltage-gated channel subfamily E member 2 (KCNE2, Q9Y6J6); G protein-activated inward rectifier potassium channel 1 (KCNJ3, P48549); G protein-activated inward rectifier potassium channel 4 (KCNJ5, P48544); Inward rectifier potassium channel 4 (KCNJ4, P48050); Potassium voltage-gated channel subfamily D member 3 (KCND3, Q9UK17); Potassium channel subfamily K member 1 (KCNK1, O00180); Sodium/potassium-transporting ATPase subunit alpha-2 (ATP1A2, P50993); ATP-sensitive inward rectifier potassium channel 8 (KCNJ8, Q15842); Sodium/potassium-transporting ATPase subunit alpha-3 (ATP1A3, P13637); ATP-binding cassette sub-family C member 8 (ABCC8, Q09428); ATPase, (Na+)/K+ transporting, beta 4 polypeptide (B7ZKV8); Sodium/potassium-transporting ATPase subunit gamma (FXYD2, P54710); Beta-1-syntrophin (SNTB1, Q13884); ATP-binding cassette sub-family C member 9 (ABCC9, O60706); Sodium/potassium-transporting ATPase subunit beta-3 (ATP1B3, P54709); Potassium voltage-gated channel subfamily A member 5 (KCNA5, P22460); Disks large homolog 1 (DLG1, Q12959); Sarcoplasmic/endoplasmic reticulum calcium ATPase 2 (ATP2A2, P16615); Sodium/calcium exchanger 1 (SLC8A1, P32418); Muscarinic acetylcholine receptor M2 (CHRM2, P08172); cAMP-dependent protein kinase catalytic subunit alpha (PRKACA, P17612); Sodium/potassium-transporting ATPase subunit beta-1 (ATP1B1, P05026); Sodium/potassium-transporting ATPase subunit beta-2 (ATP1B2, P14415); Beta-2-syntrophin (SNTB2, Q13425); Alpha-1-syntrophin (SNTA1, Q13424); Sodium/potassium-transporting ATPase subunit alpha-4 (ATP1A4, Q13733); Cardiac phospholamban (PLN, P26678); Potassium/sodium hyperpolarization-activated cyclic nucleotide-gated channel 4 (HCN4, Q9Y3Q4); Sodium/potassium-transporting ATPase subunit alpha-1 (ATP1A1, P05023); ATP-sensitive inward rectifier potassium channel 11 (KCNJ11, Q14654); Putative Dol-P-Glc:Glc(2)Man(9)GlcNAc(2)-PP-Dol alpha-1,2-glucosyltransferase (ALG10B, Q5I7T1); Tropomyosin beta chain (TPM2, P07951); Tropomyosin alpha-1 chain (TPM1, P09493)

## Metabolites
Adenosine diphosphate; Adenosine triphosphate; Calcium; Fosphenytoin; Phenytoin; Phosphate; Potassium; Sodium; Water

## Description
This pathway illustrates the fosphenytoin targets involved in antiarrhythmic therapy. Contractile activity of cardiac myocytes is elicited via action potentials mediated by a number of ion channel proteins. During rest, or diastole, cells maintain a negative membrane potential; i.e. the inside the cell is negatively charged relative to the cells’ extracellular environment. Membrane ion pumps, such as the sodium-potassium ATPase and sodium-calcium exchanger (NCX), maintain low intracellular sodium (5 mM) and calcium (100 nM) concentrations and high intracellular potassium (140 mM) concentrations. Conversely, extracellular concentrations of sodium (140 mM) and calcium (1.8 mM) are relatively high and extracellular potassium concentrations are low (5 mM). At rest, the cardiac cell membrane is impermeable to sodium and calcium ions, but is permeable to potassium ions via inward rectifier potassium channels (I-K1), which allow an outward flow of potassium ions down their concentration gradient. The positive outflow of potassium ions aids in maintaining the negative intracellular electric potential. When cells reach a critical threshold potential, voltage-gated sodium channels (I-Na) open and the rapid influx of positive sodium ions into the cell occurs as the ions travel down their electrochemical gradient. This is known as the rapid depolarization or upstroke phase of the cardiac action potential. Sodium channels then close and rapidly activated potassium channels such as the voltage-gated transient outward delayed rectifying potassium channel (I-Kto) and the voltage-gated ultra rapid delayed rectifying potassium channel (I-Kur) open. These events make up the early repolarization phase during which potassium ions flow out of the cell and sodium ions are continually pumped out. During the next phase, known as the plateau phase, calcium L-type channels (I-CaL) open and the resulting influx of calcium ions roughly balances the outward flow of potassium channels. During the final repolarization phase, the voltage-gated rapid (I-Kr) and slow (I-Ks) delayed rectifying potassium channels open increasing the outflow of potassium ions and repolarizing the cell. The extra sodium and calcium ions that entered the cell during the action potential are extruded via sodium-potassium ATPases and NCX and intra- and extracellular ion concentrations are restored. In specialized pacemaker cells, gradual depolarization to threshold occurs via funny channels (I-f). Fosphenytoin, an antiepileptic drug that exhibits Class 1B antiarrhythmic effects, is a soluble pro-drug phosphate ester. It is rapidly absorbed intramuscularly and rapidly metabolized in the blood stream by plasma esterases to the active drug, phenytoin. Fosphenytoin was developed to replace parenteral phenytoin sodium for the treatment of epileptic seizures. Parenteral phenytoin sodium was originally prepared in 40% propylene glycol and 10% ethanol at pH 12. This formulation exhibited a range of toxic effects from severe irritation and pain at the injection site to occasional death from rapid injections. Although fosphenytoin is used to treat epileptic seizures, antiarrhythmic effects have also been observed. The active metabolite, phenytoin, preferentially binds to sodium channels (I-Na) in their inactive state. This causes a slight delay in the rapid depolarization phase of cardiac myocyte action potentials. In contrast to Class 1A antiarrhythmic drugs (e.g. quinidine) which prolong action potential duration, fosphenytoin and other Class 1B antiarrhythmics reduce the refractory period or action potential duration due to their membrane stabilizing effects. Phenytoin has been found to be beneficial in the treatment of atrial and ventricular arrhythmias.

## References
PMID 17139288, PMID 12358675, PMID 12454206, PMID 19376164, PMID 8576247, PMID 11043403

Pathway: Fosphenytoin (Antiarrhythmic) Action Pathway (SMP0000326, PW000379)